ippk, inositol 1,3,4,5,6-pentakisphosphate 2-kinase (Danio rerio)

Lipid-related gene in the LIPID MAPS Proteome Database (LMP011933). Gene ID 541511. UniProt Q4JL91.

Synonyms: ipk1; ipk1l; zgc:110769; si:dkey-42i9.3
GO function: ATP binding (IEA); inositol pentakisphosphate 2-kinase activity (IEA)
Domains: Inositol-pentakisphosphate 2-kinase